Pyrimidine de novo biosynthesis

Source: MetaCrop pathway diagram (crop plants)

Processes:
1. 2 ATP [plastid] + L-glutamine [plastid] + HCO3- [plastid] => P [plastid] + L-glutamate [plastid] + carbamoyl phosphate [plastid] + 2 ADP [plastid]
   catalysed by: carbamoyl-phosphate synthase (glutamine-hydrolyzing) (EC 6.3.5.5) [plastid]
2. carbamoyl phosphate [plastid] + L-aspartate [plastid] => P [plastid] + N-carbamoyl-L-aspartate [plastid]
   catalysed by: aspartate carbamoyltransferase (EC 2.1.3.2) [plastid]
3. N-carbamoyl-L-aspartate [plastid] <=> dihydroorotate [plastid]
   catalysed by: dihydroorotase (EC 3.5.2.3) [plastid]
4. dihydroorotate [plastid] <=> dihydroorotate [cytosol]
   stimulated by: dihydroorotate transport [membrane]
5. dihydroorotate [cytosol] <=> dihydroorotate [mitochondrion]
   stimulated by: dihydroorotate transport [membrane]
6. O2 [mitochondrion] + dihydroorotate [mitochondrion] <=> H2O2 [mitochondrion] + orotate [mitochondrion]
   catalysed by: EC 1.3.3.1 (now EC 1.3.98.1) [mitochondrion]
7. orotate [mitochondrion] <=> orotate [cytosol]
   stimulated by: orotate transport [membrane]
8. orotate [cytosol] <=> orotate [plastid]
   stimulated by: orotate transport [membrane]
9. PRPP [plastid] + orotate [plastid] <=> PP [plastid] + orotidine 5'-phosphate [plastid]
   catalysed by: orotate phosphoribosyltransferase (EC 2.4.2.10) [plastid]
10. orotidine 5'-phosphate [plastid] => CO2 [plastid] + UMP [plastid]
   catalysed by: orotidine-5'-phosphate decarboxylase (EC 4.1.1.23) [plastid]
11. P [plastid] + UMP [plastid] <=> UDP [plastid]
   catalysed by: nucleoside diphosphate phosphatase (EC 3.6.1.6) [plastid]
12. ATP [cytosol] + NH3 [cytosol] + UTP [cytosol] => ADP [cytosol] + P [cytosol] + CTP [cytosol]
   catalysed by: CTP synthase (glutamine hydrolyzing) (EC 6.3.4.2) [cytosol]
13. ADP [cytosol] + CTP [cytosol] <=> ATP [cytosol] + CDP [cytosol]
   catalysed by: nucleoside-diphosphate kinase (EC 2.7.4.6) [cytosol]
14. UTP [plastid] + ADP [plastid] <=> ATP [plastid] + UDP [plastid]
   catalysed by: nucleoside-diphosphate kinase (EC 2.7.4.6) [plastid]
